Reaction: a 2-dehydropyranose (MNXM14228) + a reduced two electron carrier (MNXM36) = hexopyranose (MNXM727742) + Acceptor (MNXM8975)
Not balanced or not checked.
Compounds:
- a 2-dehydropyranose (MNXM14228; metacycM:2-Dehydropyranoses), C6H10O6, charge 0, SMILES O=C1C(O)OC(CO)C(O)C1O
- a reduced two electron carrier (MNXM36; metacycM:Donor-H2), H4*, charge 0, SMILES [H][*]([H])([H])[H]
- hexopyranose (MNXM727742; chebi:167473), C6H12O6, charge 0, SMILES OCC1OC(O)C(O)C(O)C1O
- Acceptor (MNXM8975; keggC:C00028)

The same reaction in each source database:
- MetaCyc: an aldopyranose + an oxidized electron carrier = a 2-dehydropyranose + a reduced two electron carrier
- ModelSEED: Acceptor + Pyranoses = 2-Dehydropyranoses + Donor-H2
- ModelSEED: D-Hexose + Acceptor = 2-Dehydropyranoses + Donor-H2

Names: pyranose dehydrogenase (acceptor); RXN-7961.c
EC numbers: 1.1.99.29 (pyranose dehydrogenase (acceptor))
Source identifiers: MetaCyc RXN-7961, ModelSEED rxn24532, ModelSEED rxn43257
MetaNetX MNXR122092
